Type: synthetic organic

Targets:
1. hydroxysteroid 11-beta dehydrogenase 1 [HSD11B1] (inhibitor, inhibition; pIC50 7.9; human; PMID 18653260)
2. hydroxysteroid 11-beta dehydrogenase 1 [HSD11B1] (inhibitor, inhibition; pIC50 7.5; human; PMID 25590374)
3. hydroxysteroid 11-beta dehydrogenase 1 [Hsd11b1] (inhibitor, inhibition; pIC50 7.1; rat; PMID 19914836)
4. hydroxysteroid 11-beta dehydrogenase 2 (inhibitor, inhibition; pIC50 6.4; rat; PMID 19914836)
5. hydroxysteroid 11-beta dehydrogenase 2 [HSD11B2] (inhibitor, inhibition; pIC50 8.9; human; PMID 25590374)

Ligand: enoxolone